# pescadillo
KEGG ortholog K14843
Symbol: PES1, NOP7

[Functional classification]
- KEGG Orthology (KO) > Brite Hierarchies > Protein families: genetic information processing > Ribosome biogenesis
- Ribosome biogenesis > Eukaryotic type > Pre-60S particles > Other pre-60S particles

[Genes in model organisms]
- Homo sapiens (human): PES1
- Mus musculus (house mouse): Pes1
- Drosophila melanogaster (fruit fly): CG4364
- Caenorhabditis elegans (nematode): lpd-7
- Saccharomyces cerevisiae (budding yeast): NOP7
- Arabidopsis thaliana (thale cress): AT5G14520
- Rattus norvegicus (rat): Pes1
- Danio rerio (zebrafish): pes1
- Schizosaccharomyces pombe (fission yeast): ppp1
- Oryza sativa japonica (Japanese rice): OsJ_12225

[References]
- Miles TD et al. Ytm1, Nop7, and Erb1 form a complex necessary for maturation of yeast 66S preribosomes. Mol Cell Biol 25:10419-32 (2005) doi:10.1128/MCB.25.23.10419-10432.2005
- Grimm T et al. Dominant-negative Pes1 mutants inhibit ribosomal RNA processing and cell proliferation via incorporation into the PeBoW-complex. Nucleic Acids Res 34:3030-43 (2006) doi:10.1093/nar/gkl378
